Pathway figure: Microflow High-p,T Intensification of Vitamin D3 Synthesis Using an Ultraviolet Lamp
Paper: Microflow High-p,T Intensification of Vitamin D3 Synthesis Using an Ultraviolet Lamp. Marc Escribà-Gelonch, et al. Org Process Res Dev. 2018 Feb 16;22(2):147-155. PMC5828710, S1

Caption: . Chemical Synthesis and Most Accepted Mechanistic Pathway for Vitamin D3.
